CRISPR-associated protein Cst1
KEGG ortholog K19088
Symbol: cst1, cas8a

[Functional classification]
  KEGG Orthology (KO) > Brite Hierarchies > Protein families: signaling and cellular processes > Prokaryotic defense system
  Prokaryotic defense system > CRISPR-Cas system > Type I CRISPR-Cas system > Subtype I-A factors

[References]
  Terns RM and Terns MP. The RNA- and DNA-targeting CRISPR-Cas immune systems of Pyrococcus furiosus. Biochem Soc Trans 41:1416-21 (2013) doi:10.1042/BST20130056
